Organism: Cereibacter sphaeroides (strain ATCC 17023 / DSM 158 / JCM 6121 / CCUG 31486 / LMG 2827 / NBRC 12203 / NCIMB 8253 / ATH 2.4.1.) (Rhodobacter sphaeroides)

Sub-pathway: UDP from UMP (UMPK route)
Step 1 of 1: Uridylate kinase, gene pyrH (RHOS4_12910), UniProt Q3J2X5, EC 2.7.4.22
  UMP + ATP = UDP + ADP [RHEA:24400]
  Regulation: Allosterically activated by GTP. Inhibited by UTP.
  Location: Cytoplasm
  Function: Catalyzes the reversible phosphorylation of UMP to UDP.
  Evidence for the pathway: by sequence model

Sub-pathway: CTP from UDP
Step 2 of 2: CTP synthase, gene pyrG (RHOS4_19750), UniProt Q3J0Z1, EC 6.3.4.2
  UTP + L-glutamine + ATP + H2O = CTP + L-glutamate + ADP + phosphate + 2 H(+) [RHEA:26426]
  L-glutamine + H2O = L-glutamate + NH4(+) [RHEA:15889]
  UTP + NH4(+) + ATP = CTP + ADP + phosphate + 2 H(+) [RHEA:16597]
  Regulation: Allosterically activated by GTP, when glutamine is the substrate; GTP has no effect on the reaction when ammonia is the substrate. The allosteric effector GTP functions by stabilizing the protein conformation that binds the tetrahedral intermediate(s) formed during glutamine hydrolysis. Inhibited by the product CTP, via allosteric rather than competitive inhibition.
  Function: Catalyzes the ATP-dependent amination of UTP to CTP with either L-glutamine or ammonia as the source of nitrogen. Regulates intracellular CTP levels through interactions with the four ribonucleotide triphosphates.
  Evidence for the pathway: by sequence model

Pathway: CTP biosynthesis via de novo pathway (pyrimidine metabolism) in Cereibacter sphaeroides (strain ATCC 17023 / DSM 158 / JCM 6121 / CCUG 31486 / LMG 2827 / NBRC 12203 / NCIMB 8253 / ATH 2.4.1.) (Rhodobacter sphaeroides).
